MNXR195363: (S)-hydroxynitrile lyase

Reaction: cyanide (MNXM1107738) + H(+) (MNXM1) + 4-hydroxybenzaldehyde (MNXM577) = 4-hydroxymandelonitrile (MNXM97038)
Mass and charge balanced.
Compounds:
- cyanide (MNXM1107738; chebi:17514), CN, charge -1, SMILES [C-]#N
- H(+) (MNXM1; mnx:PROTON), H, charge 1, SMILES [H+]
- 4-hydroxybenzaldehyde (MNXM577; chebi:17597), C7H6O2, charge 0, SMILES O=CC1=CC=C(O)C=C1
- 4-hydroxymandelonitrile (MNXM97038; chebi:18115), C8H7NO2, charge 0, SMILES N#CC(O)C1=CC=C(O)C=C1
EC numbers: 4.1.2.47 ((S)-hydroxynitrile lyase)

The same reaction in each source database:
- SABIO-RK 2571: 4-Hydroxymandelonitrile = 4-Hydroxybenzaldehyde + Cyanide
